Glucose-6-Phosphate
organism not stated, Comparative Toxicogenomics Database, MeSH D019298

Interactions in context:
- [G6PD protein co-treated with Glucose-6-Phosphate] results in increased chemical synthesis of NAD (PMID 23295224)
